Reaction: H+ + NADPH + O2 + 4-Hydroxybenzoate <-> H2O + NADP+ + CO2 + Hydroquinone (SABIO-RK)